FAF1: innate immunity interactions
Curated in InnateDB. Organism: Homo sapiens.

FAF1 physically interacts with NLRP3 (physical interaction). two hybrid, PMID 17046979; anti tag coimmunoprecipitation, kidney cell line, PMID 17046979; pull down, PMID 17046979
FAF1 physically interacts with RAP1A (physical interaction). antibody array, umbilical vein endothelial cell line, PMID 15207703
NLRP10 physically interacts with FAF1 (physical interaction). two hybrid, PMID 17046979
NLRP12 physically interacts with FAF1 (physical interaction). two hybrid, PMID 17046979
NLRP2 physically interacts with FAF1 (physical interaction). two hybrid, PMID 17046979
NLRP7 physically interacts with FAF1 (physical interaction). two hybrid, PMID 17046979